MIBiG BGC0001428: myxochromide A

Organism: Myxococcus xanthus (NCBI taxon 34)
Biosynthetic class: NRPS, Type I (thioesterases mchC (Type I); release by macrolactonization); PKS, Iterative type I
Locus: KX622598.1
Annotation: completeness complete, quality questionable.

Compounds
- myxochromide A: C45H63N7O9, 845.4687 Da; SMILES CN([C@H]1[C@@H](C)OC(=O)CC[C@H](NC(=O)[C@H](NC(=O)[C@H]2CCCN2C(=O)[C@H](CC(C)C)NC(=O)[C@@H](NC1=O)C)C)C(=O)N)C(=O)/C=C/C=C/C=C/C=C/C=C/C=C/C=C/C=C/C; structure evidence: Mass spectrometry

Assembly line
Module 1 on mchA (PKS modular): ketosynthase - acyltransferase - dehydratase - enoylreductase - ketoreductase - ACP. iterative
Module 2 on mchB (NRPS type1): condensation (LCL) - adenylation selecting threonine [Sequence-based prediction] - methyltransferase
Module 3 on mchB (NRPS type1): condensation (LCL) - adenylation selecting alanine [Sequence-based prediction] - epimerase
Module 4 on mchC (NRPS type1): condensation (DCL) - adenylation selecting leucine [Sequence-based prediction]
Module 5 on mchC (NRPS type1): condensation (LCL) - adenylation selecting proline [Sequence-based prediction]
Module 6 on mchC (NRPS type1): condensation (LCL) - adenylation selecting alanine [Sequence-based prediction]
Module 7 on mchC (NRPS type1): condensation (LCL) - adenylation selecting glutamine [Sequence-based prediction]

Genes, in cluster order
- APZ78802.1: glycosyl hydrolase
- APZ78803.1: multidrug ABC transporter ATP-binding protein. predicted role: transport
- APZ78804.1: membrane protein
- APZ78805.1: uncharacterized protein
- APZ78806.1: AraC family transcriptional regulator
- mchA (APZ78807.1): polyketide synthase. predicted role: biosynthetic; domain order PKS_KS(Hybrid-KS) - PKS_AT - PKS_DH - PKS_ER - PKS_KR - PKS_PP
- mchB (APZ78808.1): nonribosomal peptide synthetase. predicted role: biosynthetic; domain order Condensation_LCL - AMP-binding - nMT - PCP - Condensation_LCL - AMP-binding - PCP - Epimerization - TIGR01720
- mchC (APZ78809.1): nonribosomal peptide synthetase. predicted role: biosynthetic; domain order NRPS-COM_Nterm - Condensation_DCL - AMP-binding - PCP - Condensation_LCL - AMP-binding - PCP - Condensation_LCL - AMP-binding - PCP - Condensation_LCL - AMP-binding - PCP - Thioesterase
- mchD (APZ78810.1): membrane protein
- APZ78811.1: ATP-dependent RNA helicase RhlE. predicted role: other
- APZ78812.1: elongation factor G. predicted role: biosynthetic, additional
- APZ78813.1: cyclic nucleotide-binding protein
- APZ78814.1: peptidyl-prolyl cis-trans isomerase
- APZ78815.1: metallophosphatase

References: PMID 28128551